# The Sugar Porin (SP) Family (TC 1.B.3)

Transporter Classification Database family. Class 1: Channels/Pores; subclass 1.B: β-Barrel Porins. Superfamily: Outer Membrane Pore-forming Protein I (OMPP-I) Superfamily.

The SP family includes the well characterized maltoporin of E. coli for which the three-dimensional structures with and without its substrate have been obtained by X-ray diffraction. The protein consists of an 18 β-stranded β-barrel in contrast to proteins of the general bacterial porin family (GBP) and the Rhodobacter PorCa Porin (RPP) family which consist of 16 β-stranded &beta-barrels. Although maltoporin contains a wider beta-barrel than the porins of the GBP and RPP families (TC#s 1.B.1 and 1.B.7), it exhibits a narrower channel, showing only 5% of the ionic conductance of the latter porins.